Compound: Phenanthrene-3,4-diol
KEGG compound C03164
Also called: 3,4-Dihydroxyphenanthrene

[Properties]
- Formula: C14H10O2
- Exact mass: 210.0681
- Mol weight: 210.23

[Reactions]
- (+)-cis-3,4-Dihydrophenanthrene-3,4-diol + NAD+ <=> Phenanthrene-3,4-diol + NADH + H+ (R04151, EC 1.3.1.49)
- Phenanthrene-3,4-diol + Oxygen <=> 2-Hydroxy-2H-benzo[h]chromene-2-carboxylate (R05650, EC 1.13.11.-)
- cis-3,4-Phenanthrenedihydrodiol-4-carboxylate <=> Phenanthrene-3,4-diol + CO2 (R09166, EC 1.3.-.-)

[Pathways]
- Polycyclic aromatic hydrocarbon degradation (map00624)
- Metabolic pathways (map01100)
- Microbial metabolism in diverse environments (map01120)
- Degradation of aromatic compounds (map01220)

[Cross-references]
- PubChem: 6048
- ChEBI: 16760
- J-GLOBAL: J135.088I
